# rsfS-rlmH-mrdAB-rlpA

Organism: Escherichia coli K-12 MG1655
Source: RegulonDB 14.5
Location: 664102-669036, reverse strand
Promoter sequences: the transcription start is the capital letter

Genes in order:
1. rsfS (b0637): ribosomal silencing factor RsfS
2. rlmH (b0636): 23S rRNA m3Ψ1915 methyltransferase
3. mrdA (b0635): peptidoglycan DD-transpeptidase MrdA
4. mrdB (b0634): peptidoglycan glycosyltransferase MrdB
5. rlpA (b0633): rare lipoprotein RlpA

Transcription units:
- rsfS, rlmH, mrdA, mrdB, rlpA, from promoter rsfSp, start -36 from rsfS, sequence cgaaagccgattcggcgacaattgtcccgaaatcgcctctggttcaggtatactgacagaCcatttttatctatttgattc. Weak evidence, PMID 31964733.
